Curated chemical-gene interactions, Comparative Toxicogenomics Database
Organism: Chrysemys picta

Interactions in context:
- the compound inhibits the reaction [[6-fluorotestosterone co-treated with Norgestrel] binds to and results in increased activity of AR protein] (PMID 33049310)
- the compound binds to and results in increased activity of ESR1 protein (PMID 33049310)

Compound: Ethinyl Estradiol (MeSH D004997)
